Pathway: lipoprotein biosynthesis (diacylglyceryl transfer)
Organism: Malacoplasma penetrans (strain HF-2) (Mycoplasma penetrans)

Class: Protein modification

Member: Phosphatidylglycerol--prolipoprotein diacylglyceryl transferase, gene lgt (MYPE3000), UniProt Q8EWA4, EC 2.5.1.145
  L-cysteinyl-[prolipoprotein] + a 1,2-diacyl-sn-glycero-3-phospho-(1'-sn-glycerol) = an S-1,2-diacyl-sn-glyceryl-L-cysteinyl-[prolipoprotein] + sn-glycerol 1-phosphate + H(+) [RHEA:56712]
  Location: Cell membrane; Multi-pass membrane protein
  Evidence for the pathway: by sequence model
